MNXR143857: steviolbioside 19-O-UDP glucosyltransferase

Reaction: UDP (MNXM1102128) + stevioside (MNXM727897) = UDP-alpha-D-glucose (MNXM1364019) + steviolbioside (MNXM1370773)
Mass and charge balanced.
EC numbers: 2.4.1

The same reaction in each source database:
- MetaCyc RXN-13514 (steviolbioside 19-O-UDP glucosyltransferase): UDP-alpha-D-glucose + steviolbioside => stevioside + UDP
- Rhea 61744: steviolbioside + UDP-alpha-D-glucose = stevioside + UDP
- ModelSEED rxn45624 (steviolbioside 19-O-UDP glucosyltransferase): UDP-glucose + H+ + 13-O-beta-sophorosyl-steviol = UDP + 13-[(2-O-.beta.-D-Glucopyranosyl-.alpha.-D-glucopyranosyl)oxy]kaur-16-en-18-oic acid .beta.-D-glucopyranosyl ester
